EC 1.21.99.5: tetrachloroethene reductive dehalogenase (BRENDA) (part 1 of 2)
Reaction: trichloroethene + chloride + acceptor = tetrachloroethene + reduced acceptor
Class: Oxidoreductases > Catalysing the reaction X-H + Y-H = X-Y > With unknown physiological acceptors
Synonyms: dceA6, dehalogenase, polychloroethene, mbrA, PCE dehalogenase, PCE reductase, PCE reductive dehalogenase, PCE-dechlorinating enzyme, PCE-RD, PCE-RDase, PCE-reductive dehalogenase, PCE/TCERD, PceA, pceA gene product, PceA1, PceA2, PceATCE, PceC, pceC gene product, PCER, PCERD, perchloroethylene dehalogenase, polychloroethane dehalogenase, RDH, RdhA3, reductive PCE dehalogenase, Ssed_3769, TCE dehalogenase, TCE reductase, tetrachloroethene (PCE) dehalogenase, tetrachloroethene (PCE) reductive dehalogenase, tetrachloroethene and trichloroethene dehalogenase, tetrachloroethene dehalogenase, tetrachloroethene reductase, tetrachloroethene reductive dehalogenase, tetrachloroethene reductive dehalogenase catalytic subunit PceA, tetrachloroethylene reductase, trichloroethene dehalogenase
MetaCyc pathways: carbon tetrachloride degradation I; tetrachloroethene degradation
KEGG pathways: Chloroalkane and chloroalkene degradation; Microbial metabolism in diverse environments

Neumann, A.; Wohlfarth, G.; Diekert, G. Purification and characterization of tetrachloroethene reductive dehalogenase from Dehalospirillum multivorans (1996), J. Biol. Chem., 271, 16515-16519.
Organisms: Sulfurospirillum multivorans
Protein: strictly anaerobic, gram-negative bacterium; tetrachloroethene-utilizing anaerobic bacterium
Reaction and mechanism: trichloroethene + chloride + acceptor = tetrachloroethene + reduced acceptor (mechanism); trichloroethene + chloride + acceptor = tetrachloroethene + reduced acceptor (thermodynamics)
Natural substrates and products: tetrachloroethene + reduced acceptor -> trichloroethene + chloride + acceptor (PCE, physiological electron donor is not known); trichloroethene + reduced acceptor -> cis-1,2-dichloroethene + chloride + acceptor (physiological electron donor is not known)
Substrates and products: substrate specificity; physiological electron donor is not known; no activity with other chloroethenes, chloroethanes or chloromethanes, no activity with 1,1-dichloroethene, trans-1,2-dichloroethene, 1,1,1-trichloroethane, 1,1,1-trichloroacetone, hexachloroethane, and the chlorinated aromatic compounds 3-chlorobenzoate, 4-chlorophenol, and 3,4-dichlorobenzoate; tetrachloroethene + reduced acceptor -> trichloroethene + chloride + acceptor (artificial electron donor: reduced methyl viologen, physiological electron donor is not known); tetrachloroethene + reduced acceptor -> trichloroethene + chloride + acceptor (perchloroethylene, perchloroethene, PCE); tetraiodoethene + reduced acceptor -> triiodoethene + iodide + acceptor (reaction rate is considerably slower than with tetrachloroethene); trichloroethene + reduced acceptor -> cis-1,2-dichloroethene + chloride + acceptor (artificial electron donor: reduced methyl viologen, physiological electron donor is not known)
Cofactors: corrinoid (one mol of dehalogenase contains 1.0 mol of corrinoid); corrinoid (vitamin B12); corrinoid (dicyano-cobalamin); corrinoid (presence of a corrinoid in the cob(II)alamin form); vitamin B12
Metals and ions: Cobalamin (cob(II)alamin); Cobalt (cobalt content: 1.0 mol of cobalt/mol of protein); Cobalt (cobalt of the cofactor vitamin B12 appears to be subjected to a change in its redox state in the course of the halogenation); Cobalt (probably present in the 2+ oxidation state); Fe2+ (two Fe4-S4 clusters); Fe2+ (one mol of dehalogenase contains 9.8 mol of iron, and 8.0 mol of acid-labile sulfur); Iron-sulfur cluster (iron-sulfur clusters are present as additional cofactors, one mol of dehalogenase contains 9.8 mol of iron, and 8.0 mol of acid-labile sulfur); Iron-sulfur cluster (two Fe4-S4 clusters); iron-sulfur clusters (iron-sulfur clusters are present as additional cofactors, one mol of dehalogenase contains 9.8 mol of iron, and 8.0 mol of acid-labile sulfur); iron-sulfur clusters (two Fe4-S4 clusters); NH4+ (activation of dechlorination of perchloroethene); NH4Cl (activation of dechlorination of perchloroethene, 4 mM: 2fold activation); S (two Fe4-S4 clusters); S (one mol of dehalogenase contains 9.8 mol of iron, and 8.0 mol of acid-labile sulfur)
Inhibitors (-): CCl4 (0.1 mM: 50% inhibition); CH2Cl2 (0.05 mM: 50% inhibition); CH3Cl (0.0008 mM: 50% inhibition); CHCl3 (0.025 mM: 50% inhibition); cis-1,2-dichloroethene (slight inhibition at high concentrations, 14 mM: 50% inhibition); cyanide; no inhibition by 1,1-dichloroethene, trans-1,2-dichloroethene, 1,1,1-trichloroethane, 1,1,1-trichloroacetone, hexachloroethane, and the chlorinated aromatic compounds 3-chlorobenzoate, 4-chlorophenol, and 3,4-dichlorobenzoate; Propyl iodide (1-iodopropane; light-reversible inactivation in the presence of titanium(III)citrate as electron donor); tetrachloroethene (substrate inhibition, Ki: 18 mM); trichloroethene (substrate inhibition, Ki: 39 mM)
KM: enzyme kinetics and kinetic parameters; 0.2 mM for tetrachloroethene; 0.24 mM for trichloroethene; 0.28 mM for methyl viologen (at a tetrachloroethene concentration of 1 mM)
Specific activity: 158.4 µmol/min/mg
Localisation: cytoplasm (studies on cellular localization indicates presence of a cytoplasmic and a membrane-bound, periplasmic PCE dehalogenase); cytoplasmic membrane (studies on cellular localization indicates presence of a cytoplasmic and a membrane-bound, periplasmic PCE dehalogenase); cytoplasmic membrane (cytoplasmic membrane); cytoplasmic membrane (membrane-associated, periplasmic hydrogenase); cellular localization
Subunits: monomer (1 * 57000, SDS-PAGE)
Molecular weight: 57000 Da (1 * 57000, SDS-PAGE); 58000 Da (gel filtration)
pH optimum: 7.5 (assay at); 8 (pH-optimum about 8.0)
Temperature optimum: 25 °C (assay at); 42 °C
Thermal stability: 50 °C (thermolabile above 50°C)
Stability: enzyme slightly oxygen-sensitive

Schumacher, W.; Holliger, C.; Zehnder, A.J.B.; Hagen, W.R. Redox chemistry of cobalamin and iron-sulfur cofactors in the tetrachloroethene reductase of Dehalobacter restrictus (1997), FEBS Lett., 409, 421-425.
Organisms: Dehalobacter restrictus
Protein: DSMZ 9455T
Reaction and mechanism: trichloroethene + chloride + acceptor = tetrachloroethene + reduced acceptor (mechanism); trichloroethene + chloride + acceptor = tetrachloroethene + reduced acceptor (chemiosmotic mechanism); trichloroethene + chloride + acceptor = tetrachloroethene + reduced acceptor (thermodynamics)
Natural substrates and products: PCE reductase is the final enzyme of the perchloroethene respiratory chain that catalyzes the reductive cleavage of a carbon chlorine bond; tetrachloroethene + reduced acceptor -> trichloroethene + chloride + acceptor (PCE reductase is the final enzyme of the perchloroethene respiratory chain that catalyzes the reductive cleavage of a carbon chlorine bond); trichloroethene + reduced acceptor -> cis-1,2-dichloroethene + chloride + acceptor
Substrates and products: physiological electron donor is not known; tetrachloroethene + reduced acceptor -> trichloroethene + chloride + acceptor (perchloroethylene, perchloroethene, PCE)
Cofactors: vitamin B12
Metals and ions: Cobalamin (cob(II)alamin); Cobalamin (in base-off configuration); Cobalt (probably present in the 2+ oxidation state); Fe2+ (two Fe4-S4 clusters); Iron-sulfur cluster (two iron-sulfur cubane cofactors); Iron-sulfur cluster (two Fe4-S4 clusters); iron-sulfur clusters (two Fe4-S4 clusters); S (two Fe4-S4 clusters)
Inhibitors (-): Propyl iodide (1-iodopropane; 1-iodopropane, photoreversible inactivation)
Specific activity: 11.9 µmol/min/mg
Localisation: cytoplasmic membrane (membrane-bound); cytoplasmic membrane (cytoplasmic membrane)
Subunits: monomer (1 * 60000, SDS-PAGE)
Molecular weight: 60000 Da (SDS-PAGE)

Schumacher, W.; Holliger, C. The proton/electron ratio of the menaquinone-dependent electron transport from dihydrogen to tetrachloroethene in "Dehalobacter restrictus" (1996), J. Bacteriol., 178, 2328-2333.
Organisms: Dehalobacter restrictus
Reaction and mechanism: trichloroethene + chloride + acceptor = tetrachloroethene + reduced acceptor (mechanism); trichloroethene + chloride + acceptor = tetrachloroethene + reduced acceptor (thermodynamics)
Natural substrates and products: tetrachloroethene + reduced acceptor -> trichloroethene + chloride + acceptor
Substrates and products: tetrachloroethene + reduced acceptor -> trichloroethene + chloride + acceptor (lipophilic solvent tetrachloroethene, one of the most abundant halogenated xenobiotic pollutants in the environment); tetrachloroethene + reduced acceptor -> trichloroethene + chloride + acceptor (perchloroethylene, perchloroethene, PCE); trichloroethene + reduced acceptor -> cis-1,2-dichloroethene + chloride + acceptor
Cofactors: corrinoid; menaquinone (membrane-bound menaquinone)
Metals and ions: Cobalt
Inhibitors (-): Propyl iodide (1-iodopropane; 1-iodopropane, photoreversible inactivation)
Specific activity: 0.33 µmol/min/mg
Localisation: cytoplasmic membrane (cytoplasmic membrane); cytoplasmic membrane (cytoplasmic side of membrane, mainly associated with the membrane); cellular localization
pH optimum: 8.1 (assay at)
Temperature optimum: 30 °C (assay at)
Application: agriculture (degradation of lipophilic solvent tetrachloroethene, one of the most abundant halogenated xenobiotic pollutants in the environment)

Magnuson, J.K.; Stern, R.V.; Gossett, J.M.; Zinder, S.H.; Burris, D.R. Reductive dechlorination of tetrachloroethene to ethene by a two-component enzyme pathway (1998), Appl. Environ. Microbiol., 64, 1270-1275.
Organisms: Dehalococcoides mccartyi
Protein: 195
Reaction and mechanism: trichloroethene + chloride + acceptor = tetrachloroethene + reduced acceptor (mechanism)
Natural substrates and products: tetrachloroethene + reduced acceptor -> trichloroethene + chloride + acceptor
Substrates and products: substrate specificity; no activity with trichloroethene, TCE, cis-dichloroethene, cis-DCE, or vinyl chloride; enzyme quite specific; tetrachloroethene + reduced acceptor -> trichloroethene + chloride + acceptor (quite specific for tetrachloroethene); tetrachloroethene + reduced acceptor -> trichloroethene + chloride + acceptor (perchloroethylene, perchloroethene, PCE)
Cofactors: corrinoid (Co(I) corrinoid cofactor); vitamin B12
Metals and ions: Cobalt (Co(I) corrinoid cofactor); Fe2+ (iron-sulfur cluster); Iron-sulfur cluster; iron-sulfur clusters; S (iron-sulfur cluster)
Inhibitors (-): Cu2+; CuCl2 (1 mM cuprous chloride: slight inhibition); cyanide (20 mM sodium cyanide: 20% inhibition); Dithionite (2 mM sodium dithionite: complete inhibition); EDTA (no inhibition by 5 mM EDTA); Iodoethane (in the presence of titanium(III)citrate: 85% inhibition; light-reversible inhibition); no inhibition by 2 mM sodium sulfate, sodium selenate, sodium sulfide, or 100% carbon monoxide; no inhibition by 5 mM EDTA, bathophenanthroline disulfonate, and 2,2-dipyridyl; Propyl iodide (no inhibition in the presence of 1-iodopropane and titanium(III)citrate); sulfite (2 mM sodium sulfite: complete inhibition); Zn2+; ZnCl2 (5 mM zinc cloride: slight inhibition)
Specific activity: 20.5 µmol/min/mg
Localisation: cytoplasmic membrane (membrane-bound); cytoplasmic membrane (cell wall-membrane)
Subunits: monomer (1 * 51000, SDS-PAGE)
Molecular weight: 51000 Da (PAGE)
pH stability: stable at neutral pH; 5-8 (unstable above pH 8 or below pH 5); 7 (stable at neutral pH)
Stability: cysteine stabilizes; enzyme very labile during purification; ferrous ammonium sulfate stabilizes
Purification: partial
Application: agriculture (degradation of lipophilic solvent tetrachloroethene, one of the most abundant halogenated xenobiotic pollutants in the environment)

Neumann, A.; Siebert, A.; Trescher, T.; Reinhardt, S.; Wohlfarth, G.; Diekert, G. Tetrachloroethene reductive dehalogenase of Dehalospirillum multivorans: substrate specificity of the native enzyme and its corrinoid cofactor (2002), Arch. Microbiol., 177, 420-426.
Organisms: Sulfurospirillum multivorans
Protein: strictly anaerobic, gram-negative bacterium
Natural substrates and products: tetrachloroethene + reduced acceptor -> trichloroethene + chloride + acceptor
Substrates and products: 1,1,3-trichloropropene + reduced acceptor -> 1,1-dichloropropene + chloride + acceptor (22.9% activity compared with perchloroethene as substrate); 2,3-dichloropropene + reduced acceptor -> 2-chloropropene + chloride + acceptor (14.4% activity compared with perchloroethene as substrate); chlorinated propenes + reduced acceptor -> propene + chloride + acceptor (22% of the reduction rates with perchloroethene); chloroacetamide + reduced acceptor -> acetamide + chloride + acceptor (very poor substrate); cis-1,3-dichloropropene + reduced acceptor -> mono-chloropropene + chloride + acceptor (chlorination rate is lower than for trans-1,3-dichloropropene and reaction ceases after 2-3 min); substrate specificity; no activity with dichloroethene, 1-chloropropene, 2-chloropropene, 3-chloropropene, 1,1-dichloropropene, 1,2-dichloropropane, 1,3-dichloropropane, and 1,2,3-trichloropropane; tetrachloroethene + reduced acceptor -> trichloroethene + chloride + acceptor (besides reduced methyl viologen, titanium(III)citrate can serve as electron donor for reductive dehalogenation); tetrachloroethene + reduced acceptor -> trichloroethene + chloride + acceptor (perchloroethylene, perchloroethene, PCE); tetrachloromethane + reduced acceptor -> ? + chloride + acceptor (very poor substrate); trans-1,3-dichloropropene + reduced acceptor -> mono-chloropropene + chloride + acceptor (5.7% activity compared with perchloroethene as substrate); trichloroethene + reduced acceptor -> cis-1,2-dichloroethene + chloride + acceptor (besides reduced methyl viologen, titanium(III)citrate can serve as electron donor for reductive dehalogenation)
Cofactors: corrinoid
Metals and ions: Fe2+ (two Fe/S clusters); Iron-sulfur cluster (two Fe/S clusters); iron-sulfur clusters (two Fe/S clusters); S (two Fe/S clusters)
Inhibitors (-): cis-1,3-dichloropropene (50% inhibition); no inhibition by 1-chloropropene, 2-chloropropene, 3-chloropropene, 1,1-dichloropropene, 1,2-dichloropropane, 1,3-dichloropropane, and 1,2,3-trichloropropane
KM: enzyme kinetics and kinetic parameters; 0.2 mM for tetrachloroethene (reduced 1.6 mM methyl viologen as electron donor); 0.24 mM for trichloroethene (reduced 1.6 mM methyl viologen as electron donor); 0.25 mM for trans-1,3-dichloropropene (reduced 1.6 mM methyl viologen as electron donor); 0.25 mM for 1,1,3-trichloropropene (reduced 1.6 mM methyl viologen as electron donor); 0.28 mM for methyl viologen (at a tetrachloroethene concentration of 1 mM); 0.6 mM for 2,3-dichloropropene (reduced 1.6 mM methyl viologen as electron donor)
kcat: 1.5 s-1 for tetrachloroethene (titanium(III)citrate as sole electron donor); 20.4 s-1 for tetrachloroethene (methyl viologen as artificial electron donor)
pH optimum: 7.5 (assay at)
Temperature optimum: 25 °C (assay at)
Application: analysis (reductive dehalogenation assay can be used for the sensitive and rapid quantification of the corrinoid cofactor)

Van de Pas, B.A.; Gerritse, J.; De Vos, W.M.; Schraa, G.; Stams, A.J.M. Two distinct enzyme systems are responsible for tetrachloroethene and chlorophenol reductive dehalogenation in Desulfitobacterium strain PCE1 (2001), Arch. Microbiol., 176, 165-169.
Organisms: Desulfitobacterium hafniense, Desulfitobacterium hafniense TCE1, Desulfitobacterium sp. PCE1
Natural substrates and products: tetrachloroethene + reduced acceptor -> trichloroethene + chloride + acceptor [Desulfitobacterium sp. PCE1, Desulfitobacterium hafniense, Desulfitobacterium hafniense TCE1]
Substrates and products: substrate specificity [Desulfitobacterium sp. PCE1, Desulfitobacterium hafniense, Desulfitobacterium hafniense TCE1]; no activity with 3-chloro-4-hydroxyphenylacetate and other ortho-chlorophenolic compounds, 2-chlorophenol, 3-chlorophenol, 4-chlorophenol, 2,3-dichlorophenol, 2,4-dichlorophenol, 2,5-dichlorophenol, 2,6-dichlorophenol, cis-dichloroethene [Desulfitobacterium sp. PCE1, Desulfitobacterium hafniense, Desulfitobacterium hafniense TCE1]; tetrachloroethene + reduced acceptor -> trichloroethene + chloride + acceptor (perchloroethylene, perchloroethene, PCE) [Desulfitobacterium sp. PCE1, Desulfitobacterium hafniense, Desulfitobacterium hafniense TCE1]; trichloroethene + reduced acceptor -> cis-1,2-dichloroethene + chloride + acceptor (poor substrate, 10% of the rate of tetrachloroethene) [Desulfitobacterium sp. PCE1]; trichloroethene + reduced acceptor -> cis-1,2-dichloroethene + chloride + acceptor (good substrate, comparable to tetrachloroethene) [Desulfitobacterium hafniense, Desulfitobacterium hafniense TCE1]
Metals and ions: Cobalamin (cobalamin-containing enzyme) [Desulfitobacterium sp. PCE1, Desulfitobacterium hafniense]
Inhibitors (-): N2O (23 mM: 25fold inhibition; dinitrogen oxide) [Desulfitobacterium hafniense, Desulfitobacterium sp. PCE1]; Propyl iodide (1-iodopropane) [Desulfitobacterium hafniense]; Propyl iodide (0.05 mM 1-iodopropane: 3fold inhibition, completely reversed by light, light-reversible inhibition; 1-iodopropane) [Desulfitobacterium sp. PCE1]
Localisation: cytoplasmic membrane (membrane-bound) [Desulfitobacterium sp. PCE1, Desulfitobacterium hafniense]
Subunits: monomer (1 * 59000, SDS-PAGE) [Desulfitobacterium hafniense]; monomer (1 * 48000, SDS-PAGE) [Desulfitobacterium sp. PCE1]
Molecular weight: 48000 Da [Desulfitobacterium sp. PCE1]; 59000 Da [Desulfitobacterium hafniense]
pH optimum: 7.8 (assay at) [Desulfitobacterium sp. PCE1, Desulfitobacterium hafniense]
Temperature optimum: 30 °C (assay at) [Desulfitobacterium sp. PCE1, Desulfitobacterium hafniense]
Purification: partial [Desulfitobacterium sp. PCE1, Desulfitobacterium hafniense]

Miller, E.; Wohlfarth, G.; Diekert, G. Purification and characterization of the tetrachloroethene reductive dehalogenase of strain PCE-S (1998), Arch. Microbiol., 169, 497-502.
Organisms: Desulfitobacterium hafniense
Protein: strictly anaerobic, gram-positive bacterium
Natural substrates and products: tetrachloroethene + reduced acceptor -> trichloroethene + chloride + acceptor
Substrates and products: substrate specificity; enzyme quite specific; very high substrate specificity; no activity with other chloroethenes or chloromethanes or chlorinated aromatic compounds, no activity with carbon tetrachloride, 1,1-dichloroethene, trans-1,2-dichloroethene, cis-1,2-dichloroethene, 3-chlorobenzoate, 3-chloro-4-hydroxyphenol, pentachlorophenol, 2,4,6-trichlorophenol, 2,4,5-trichlorophenol; tetrachloroethene + reduced acceptor -> trichloroethene + chloride + acceptor (artificial electron donor: reduced methyl viologen, physiological electron donor is not known); tetrachloroethene + reduced acceptor -> trichloroethene + chloride + acceptor (perchloroethylene, perchloroethene, PCE); trichloroethene + chloride + methyl viologen <=> tetrachloroethene + reduced methyl viologen; trichloroethene + reduced acceptor -> cis-1,2-dichloroethene + chloride + acceptor (artificial electron donor: reduced methyl viologen, physiological electron donor is not known); trichloroethene + reduced acceptor -> cis-1,2-dichloroethene + chloride + acceptor (70% of activity compared with tetrachloroethene)
Cofactors: corrinoid (corrinoid protein); corrinoid (dicyano-cobalamin); corrinoid (dicyano-cob(III)alamin); corrinoid (contains 0.7 mol corrinoid, 1.0 mol cobalt, 7.8 mol iron, and 10.3 mol acid-labile sulfur per mol subunit)
Metals and ions: Cobalamin (dicyano-cob(III)alamin); Cobalt (contains 0.7 mol corrinoid, 1.0 mol cobalt, 7.8 mol iron, and 10.3 mol acid-labile sulfur per mol subunit); Cobalt (cobalt content: 1.0 mol of cobalt/mol of protein); Fe2+ (contains 0.7 mol corrinoid, 1.0 mol cobalt, 7.8 mol iron, and 10.3 mol acid-labile sulfur per mol subunit); Fe2+ (two Fe/S clusters); Fe2+ (two Fe4-S4 clusters); Iron-sulfur cluster (iron-sulfur protein); Iron-sulfur cluster (contains 0.7 mol corrinoid, 1.0 mol cobalt, 7.8 mol iron, and 10.3 mol acid-labile sulfur per mol subunit); Iron-sulfur cluster (two Fe4-S4 clusters); iron-sulfur clusters (contains 0.7 mol corrinoid, 1.0 mol cobalt, 7.8 mol iron, and 10.3 mol acid-labile sulfur per mol subunit); iron-sulfur clusters (two Fe4-S4 clusters); NH4+ (no effect, no activation by ammonium ions); S (contains 0.7 mol corrinoid, 1.0 mol cobalt, 7.8 mol iron, and 10.3 mol acid-labile sulfur per mol subunit); S (two Fe/S clusters); S (two Fe4-S4 clusters)
Inhibitors (-): no inhibition by ammonium ions; Propyl iodide (1-iodopropane; 1-iodopropane, photoreversible inactivation); trichloroethene (substrate inhibition, higher concentrations of trichloroethene: inhibition of PCE dehalogenase, Ki: 1.3 mM)
KM: enzyme kinetics and kinetic parameters; 0.004 mM for trichloroethene; 0.01 mM for tetrachloroethene; 0.3 mM for methyl viologen (at a tetrachloroethene concentration of 1 mM)
Specific activity: 39 µmol/min/mg
Localisation: cytoplasmic membrane (membrane-bound)
Subunits: monomer (1 * 65000, membrane proteins tend to form aggregates due to their high hydrophobicity, apparent MW of 200 kDa for the native enzyme may be a purification artifact, and the enzyme may be essentially monomeric with MW of 65000 Da in vivo, probably a monomeric 65-kDa protein, SDS-PAGE); membrane proteins tend to form aggregates due to their high hydrophobicity, apparent MW of 200 kDa for the native enzyme may be a purification artifact, and the enzyme may be essentially monomeric with MW: 65000 Da in vivo; trimer (3 * 65000, membrane proteins tend to form aggregates due to their high hydrophobicity, apparent MW of 200 kDa for the native enzyme may be a purification artifact, and the enzyme may be essentially monomeric with MW: 65000 Da in vivo, SDS-PAGE)
Molecular weight: 65000 Da (membrane proteins tend to form aggregates due to their high hydrophobicity, apparent MW of 200 kDa for the native enzyme may be a purification artifact, and the enzyme may be essentially monomeric with MW: 65000 Da in vivo, SDS-PAGE); 200000 Da (membrane proteins tend to form aggregates due to their high hydrophobicity, apparent MW of 200 kDa for the native enzyme may be a purification artifact, and the enzyme may be essentially monomeric with MW of 65000 Da in vivo, gel filtration)
pH optimum: 7.2 (approximately)
Temperature optimum: 50 °C (approximately)
Stability: oxygen-sensitive with half-life of approximately 50 min
Application: agriculture (suitable for tetrachloroethene bioremediation)

Neumann, A.; Wohlfarth, G.; Diekert, G. Properties of tetrachloroethene and trichloroethene dehalogenase of Dehalospirillum multivorans (1995), Arch. Microbiol., 163, 276-281.
Organisms: Sulfurospirillum multivorans
Protein: strictly anaerobic, gram-negative bacterium; tetrachloroethene-utilizing anaerobic bacterium
Reaction and mechanism: trichloroethene + chloride + acceptor = tetrachloroethene + reduced acceptor (mechanism)
Natural substrates and products: tetrachloroethene + reduced acceptor -> trichloroethene + chloride + acceptor
Substrates and products: tetrachloroethene + reduced acceptor -> trichloroethene + chloride + acceptor (artificial electron donor: reduced methyl viologen, physiological electron donor is not known); tetrachloroethene + reduced acceptor -> trichloroethene + chloride + acceptor (perchloroethylene, perchloroethene, PCE); trichloroethene + reduced acceptor -> cis-1,2-dichloroethene + chloride + acceptor (artificial electron donor: reduced methyl viologen, physiological electron donor is not known)
Cofactors: corrinoid (vitamin B12); vitamin B12
Metals and ions: Cobalt (Co(III)); indicates the presence of a second transition metal
Inhibitors (-): cyanide (0.1 mM CN-: about 50% inhibition); EDTA (1 mM: 50% inhibition); KCN; no inhibition by carbon monoxide, azide, hydroxylamine, nitrate, cis-1,2-dichloroethene, trans-1,2-dichloroethene or 1,1-dichloroethene; N2O (dinitrogen oxide; N2O, 100%, present in the gas phase: complete inhibition); nitrite (strong inhibition, 1 mM NO2-: complete inhibition); Propyl iodide (1-iodopropane; 1-iodopropane, photoreversible inactivation; light-reversible inactivation in the presence of titanium(III)citrate as electron donor)
KM: enzyme kinetics and kinetic parameters
pH optimum: 7.5 (assay at)
Temperature optimum: 25 °C (assay at)
Stability: enzyme insensitive towards oxygen
Application: agriculture (uesd to decontaminate environment polluntant, tetrachloroethene, by tetrachloroethene bioremediation)

Neumann, A.; Wohlfarth, G.; Diekert, G. Tetrachloroethene dehalogenase from Dehalospirillum multivorans: cloning, sequencing of the encoding genes, and expression of the pceA gene in Escherichia coli (1998), J. Bacteriol., 180, 4140-4145.
Organisms: Sulfurospirillum multivorans
Protein: strictly anaerobic, gram-negative bacterium
Reaction and mechanism: trichloroethene + chloride + acceptor = tetrachloroethene + reduced acceptor (chemiosmotic mechanism)
Natural substrates and products: tetrachloroethene + reduced acceptor -> trichloroethene + chloride + acceptor
Substrates and products: tetrachloroethene + reduced acceptor -> trichloroethene + chloride + acceptor (perchloroethylene, perchloroethene, PCE); trichloroethene + reduced acceptor -> cis-1,2-dichloroethene + chloride + acceptor
Cofactors: corrinoid (corrinoid probably noncavalently bound to enzyme)
Metals and ions: Cobalamin (cobalamin-containing enzyme); Cobalt; Fe2+ (two Fe/S clusters); Fe2+ (two Fe4-S4 clusters); Iron-sulfur cluster (two Fe4-S4 clusters); iron-sulfur clusters (two Fe4-S4 clusters); S (two Fe/S clusters); S (two Fe4-S4 clusters)
Localisation: cytoplasm; cytoplasmic membrane
Post-translational modification: proteolytic modification (modified by truncation of the first 30 amino acids)
Molecular weight: 55890 Da (amino acid sequence analysis); 57000 Da (processed enzyme, pceA' gene product, SDS-PAGE); 58000 Da (gel filtration); 61000 Da (unprocessed enzyme, expressed in Escherichia coli, SDS-PAGE)
Cloning: expression of pceA gene in Escherichia coli BL21

Okeke, B.C.; Chang, Y.C.; Hatsu, M.; Suzuki, T.; Takamizawa, K. Purification, cloning, and sequencing of an enzyme mediating the reductive dechlorination of tetrachloroethylene (PCE) from Clostridium bifermentans DPH-1 (2001), Can. J. Microbiol., 47, 448-456.
Organisms: Paraclostridium bifermentans, Paraclostridium bifermentans DPH-1
Protein: DPH-1 [Paraclostridium bifermentans, Paraclostridium bifermentans DPH-1]
Natural substrates and products: tetrachloroethene + reduced acceptor -> trichloroethene + chloride + acceptor [Paraclostridium bifermentans, Paraclostridium bifermentans DPH-1]
Substrates and products: 1,1,2-trichloroethane + reduced acceptor -> ? + chloride + acceptor [Paraclostridium bifermentans]; 1,1-dichloroethylene + reduced acceptor -> ? + chloride + acceptor [Paraclostridium bifermentans]; 1,2-dichloropropane + reduced acceptor -> ? + chloride + acceptor [Paraclostridium bifermentans]; cis-1,2-dichloroethylene + reduced acceptor -> ? + chloride + acceptor [Paraclostridium bifermentans]; substrate specificity [Paraclostridium bifermentans, Paraclostridium bifermentans DPH-1]; broad substrate specificity, degrades various chlorinated aliphatic compounds [Paraclostridium bifermentans, Paraclostridium bifermentans DPH-1]; tetrachloroethene + reduced acceptor -> trichloroethene + chloride + acceptor (perchloroethylene, perchloroethene, PCE) [Paraclostridium bifermentans, Paraclostridium bifermentans DPH-1]; trans-1,2-dichloroethylene + reduced acceptor -> ? + chloride + acceptor [Paraclostridium bifermentans]; trichloroethene + reduced acceptor -> cis-1,2-dichloroethene + chloride + acceptor [Paraclostridium bifermentans, Paraclostridium bifermentans DPH-1]
Cofactors: corrinoid (Co2+ corrinoid) [Paraclostridium bifermentans]; no effect by NADH [Paraclostridium bifermentans]
Metals and ions: Cobalamin (cobalamin-containing enzyme) [Paraclostridium bifermentans]; Cobalamin (no significant effect of cyanocobalamin) [Paraclostridium bifermentans]; Cobalt (Co2+ corrinoid) [Paraclostridium bifermentans]; independent of metal ions [Paraclostridium bifermentans]
Inhibitors (-): EDTA (no effect, no inhibition) [Paraclostridium bifermentans]; Propyl iodide (1-iodopropane; 90% inhibition by mixture of propyl iodide and titanium citrate in the dark, light restores about 95% of initial activity; light-reversible inactivation in the presence of titanium(III)citrate as electron donor) [Paraclostridium bifermentans]
KM: enzyme kinetics and kinetic parameters [Paraclostridium bifermentans]; 0.012 mM for tetrachloroethene [Paraclostridium bifermentans]
Specific activity: 0.086 µmol/min/mg [Paraclostridium bifermentans]
Localisation: cytoplasmic membrane (not an integral membrane protein but a peripheral membrane protein) [Paraclostridium bifermentans]
Post-translational modification: proteolytic modification [Paraclostridium bifermentans]
Subunits: dimer (2 * 35000, homodimer, SDS-PAGE) [Paraclostridium bifermentans]; dimer (2 * 35700, homodimer, MALDI-TOF/MS) [Paraclostridium bifermentans]
Molecular weight: 35000 Da (2 * 35000, homodimer, SDS-PAGE) [Paraclostridium bifermentans]; 35700 Da (2 * 35700, homodimer, MALDI-TOF/MS) [Paraclostridium bifermentans]; 70000 Da (gel filtration) [Paraclostridium bifermentans]
pH optimum: 7.5 [Paraclostridium bifermentans]
Temperature optimum: 30 °C (assay at) [Paraclostridium bifermentans]; 35 °C [Paraclostridium bifermentans]
pH stability: 7.5-8 (most stable between) [Paraclostridium bifermentans]
Thermal stability: 20-35 °C (relatively stable between) [Paraclostridium bifermentans]
Stability: enzyme generally unstable [Paraclostridium bifermentans]; enzyme oxygen sensitive [Paraclostridium bifermentans]; purified enzyme not stable, 50% loss of activity at -30°C [Paraclostridium bifermentans]
Storage: -30°C, purified enzyme not stable, 50% loss of activity [Paraclostridium bifermentans]
Application: agriculture (can play important role in breakdown of perchloroethene and other chlorinated aliphatic compounds in sites contaminated with mixtures of halogenated substances) [Paraclostridium bifermentans]; agriculture (bioremediation of chloroethylenes, multiple chlorinated aliphatic molecules, in contaminated sites and water, anaerobic reductive dehalogenation of toxic xenobiotic) [Paraclostridium bifermentans]

Maillard, J.; Schumacher, W.; Vazquez, F.; Regeard, C.; Hagen, W.R.; Holliger, C. Characterization of the corrinoid iron-sulfur protein tetrachloroethene reductive dehalogenase of Dehalobacter restrictus (2003), Appl. Environ. Microbiol., 69, 4628-4638.
Organisms: Dehalobacter restrictus, Desulfitobacterium hafniense
Protein: pceA (Q8GJ27) (DSMZ 9455T) [Dehalobacter restrictus]; pceA (Q8GJ31) (strain TCE1, DSMZ 12704, formerly Desulfitobacterium frappieri strain TCE1) [Desulfitobacterium hafniense]
Natural substrates and products: tetrachloroethene + 2 reduced acceptor -> cis-1,2-dichloroethene + 2 chloride + 2 acceptor + 2 H+ (terminal component of the respiratory chain) [Dehalobacter restrictus, Desulfitobacterium hafniense]
Substrates and products: trichlofluoroethene, tetrachloromethane, hexachloroethane, tetrachloroethane, trichloroethane, and 1,1,1-trichloro-2,2,2-trifluoroethane cause an enzyme dependent oxidation of reduced methyl viologen [Dehalobacter restrictus]; tetrachloroethene + reduced methyl viologen -> cis-1,2-dichloroethene + 2 chloride + methyl viologen (via trichloroethene) [Dehalobacter restrictus, Desulfitobacterium hafniense]; trichloroethene + chloride + methyl viologen -> tetrachloroethene + reduced methyl viologen [Dehalobacter restrictus, Desulfitobacterium hafniense]
Cofactors: Cobalamin [Dehalobacter restrictus]; corrinoid [Desulfitobacterium hafniense]
Metals and ions: Iron (two [4Fe-4S] cluster) [Dehalobacter restrictus, Desulfitobacterium hafniense]; sulfur (two [4Fe-4S] cluster) [Dehalobacter restrictus, Desulfitobacterium hafniense]
Inhibitors (-): 1-Iodopropane [Dehalobacter restrictus, Desulfitobacterium hafniense]
KM: 0.02 mM for tetrachloroethene (30°C) [Dehalobacter restrictus]; 0.024 mM for reduced methyl viologen (30°C) [Dehalobacter restrictus]; 0.047 mM for trichloroethene (30°C) [Dehalobacter restrictus]
Specific activity: 13.6 µmol/min/mg (purified enzyme, 30°C) [Dehalobacter restrictus]
Localisation: membrane [Dehalobacter restrictus, Desulfitobacterium hafniense]
Subunits: monomer (1 * 60000, SDS-PAGE, native mass of 71000 determined by gel filtration) [Dehalobacter restrictus]
Molecular weight: 59000 Da (SDS-PAGE) [Desulfitobacterium hafniense]; 59430 Da (enzyme mass + cobalamin cofactor + iron-sulfur clusters, calculated from deduced amino acid sequence) [Dehalobacter restrictus]; 60000 Da (SDS-PAGE) [Dehalobacter restrictus]; 71000 Da (gel filtration) [Dehalobacter restrictus]
pH optimum: 8.1 [Dehalobacter restrictus]
pH range: 7.5-8.5 [Dehalobacter restrictus]
Oxidation stability: sensitive to oxygen exposure, half-life of 280 h upon exposure to air [Dehalobacter restrictus]
Cloning: expressed in Escherichia coli DH5alpha [Dehalobacter restrictus, Desulfitobacterium hafniense]